MNXR104719: Tartrate decarboxylase

Reaction: (R)-glycerate (MNXM1136254) + CO2 (MNXM13) = H(+) (MNXM1) + (2R,3R)-tartrate (MNXM737997)
Mass and charge balanced.
Compounds:
- (R)-glycerate (MNXM1136254; chebi:16659), C3H5O4, charge -1, SMILES O=C([O-])[C@H](O)CO
- CO2 (MNXM13; chebi:16526), CO2, charge 0, SMILES O=C=O
- H(+) (MNXM1; mnx:PROTON), H, charge 1, SMILES [H+]
- (2R,3R)-tartrate (MNXM737997; chebi:30924), C4H4O6, charge -2, SMILES O=C([O-])[C@H](O)[C@@H](O)C(=O)[O-]
EC numbers: 4.1.1.73 (tartrate decarboxylase)

The same reaction in each source database:
- BiGG TARTDC (Tartrate decarboxylase): CO2 CO2 + (R)-Glycerate = H+ + L-tartrate
- KEGG R01751 ((R,R)-tartrate carboxy-lyase (D-glycerate-forming)): (R,R)-Tartaric acid <=> D-Glycerate + CO2
- MetaCyc TARTRATE-DECARBOXYLASE-RXN: L-tartrate + H+ => D-glycerate + CO2
- Rhea 13317: (2R,3R)-tartrate + H(+) = (R)-glycerate + CO2
- ModelSEED rxn01285 ((R,R)-tartrate carboxy-lyase (D-glycerate-forming); (R,R)-Tartrate carboxy-lyase; (R,R)-tartrate carboxy-lyase; R01751; Tartrate decarboxylase; tartrate decarboxylase): H+ + Tartrate = CO2 + Glycerate
